beta-D-galactosyl-(1->4)-beta-D-glucosyl-(1<->1)-ceramide (cpd41105) in ModelSEED biochemistry

formula C16H27NO13R2, charge 0; SMILES *C(=O)N[C@@H](CO[C@@H]1O[C@H](CO)[C@@H](O[C@@H]2O[C@H](CO)[C@H](O)[C@H](O)[C@H]2O)[C@H](O)[C@H]1O)[C@@H](*)O

ChEBI 79208

Formed in:
- H2O + globoside Gb3Cer <=> Galactose + beta-D-galactosyl-(1->4)-beta-D-glucosyl-(1<->1)-ceramide (rxn52539)
- H2O + ganglioside GM3 <=> Neu5Ac + beta-D-galactosyl-(1->4)-beta-D-glucosyl-(1<->1)-ceramide (rxn52558)
- H2O + N-acetyl-beta-D-galactosaminyl-(1->4)-beta-D-galactosyl-(1->4)-beta-D-glucosyl-(1<->1')-ceramide <=> N-Acetyl-beta-D-galactosamine + beta-D-galactosyl-(1->4)-beta-D-glucosyl-(1<->1)-ceramide (rxn52625)
- UDP-D-galactopyranose + Glucosyl-ceramides <=> UDP + H+ + beta-D-galactosyl-(1->4)-beta-D-glucosyl-(1<->1)-ceramide (rxn55281)
Consumed in:
- H2O + beta-D-galactosyl-(1->4)-beta-D-glucosyl-(1<->1)-ceramide <=> Galactose + Glucosyl-ceramides (rxn52545)
- UDP-D-galactopyranose + beta-D-galactosyl-(1->4)-beta-D-glucosyl-(1<->1)-ceramide <=> UDP + H+ + globoside Gb3Cer (rxn54123)
- UDP-N-acetylglucosamine + beta-D-galactosyl-(1->4)-beta-D-glucosyl-(1<->1)-ceramide <=> UDP + H+ + beta-D-GlcNAc-(1->3)-beta-D-Gal-(1->4)-beta-D-Glc-(1<->1)-ceramide (rxn54981)
- UDP-GalNAc + beta-D-galactosyl-(1->4)-beta-D-glucosyl-(1<->1)-ceramide <=> UDP + H+ + N-acetyl-beta-D-galactosaminyl-(1->4)-beta-D-galactosyl-(1->4)-beta-D-glucosyl-(1<->1')-ceramide (rxn55272)
- H2O + beta-D-galactosyl-(1->4)-beta-D-glucosyl-(1<->1)-ceramide <=> LACT + an N-acyl-sphingoid base (rxn55890)